VDAC1 (voltage-dependent anion channel 1)
Signalling relations curated in SPIKE. Organism: Homo sapiens.

- Upstream: BCL2L11 activates (+) VDAC1 by physical interaction [Sugiyama 2002, PMID 12118373]
- Upstream: BCL2L1 inhibits (-) VDAC1 by physical interaction [Shi 2003, PMID 12767928] [Shimizu 1999, PMID 10365962]
- Upstream: BAK1 activates (+) VDAC1 by physical interaction [Shimizu 1999, PMID 10365962]
- Upstream: BAX activates (+) VDAC1 by physical interaction [Shi 2003, PMID 12767928] [Shimizu 1999, PMID 10365962]
- Upstream: PRKN inhibits (-) VDAC1 by ubiquitination. marks damaged mitochondria for degradation by autophagy [Geisler 2010, PMID 20098416]
- Upstream: GSK3B inhibits (-) VDAC1 by phosphorylation [Pastorino 2005, PMID 16288047]
- Upstream: MYC activates (+) VDAC1 by transcription regulation. MYC putative target genes [Zeller 2006, PMID 17093053]
- Interacts with: DYNLT3 (IP) [PMID 16189514]; ACTB (Y2H) [PMID 17145710]; GSTK1 (Y2H) [PMID 17145710]; C9orf163 (Y2H) [PMID 17145710]; RIPK2 (Y2H) [PMID 17145710]; SF3A1 (Y2H) [PMID 17145710]; EIF6 (Y2H) [PMID 17145710]; CBR1 (Y2H) [PMID 17145710]; HSPA9 (IP) [PMID 16189514]; TPM3 (Y2H) [PMID 17145710]; TOMM20 (IP) [PMID 16189514]; GANAB (Y2H) [PMID 17145710]; GABARAPL2 (Y2H) [PMID 17145710, 17353931]; BAK1 [PMID 9843949]; DHRS2 (Y2H) [PMID 17145710]; Damaged mitochondria [PMID 7539795]; HK1 (IP) [PMID 16189514]; FSCN1 (Y2H) [PMID 17145710]; HLA-B (Y2H) [PMID 17145710]; IKBKE (Y2H) [PMID 17145710]; TRAF6 (Y2H) [PMID 17145710, 17353931]; KIF5B (Y2H) [PMID 17145710, 17353931]; NUDC (Y2H) [PMID 17145710]; CKMT1B (IP) [PMID 16189514]; CASP4 (Y2H) [PMID 17145710]
- Interacts with: MCC (Y2H) [PMID 17145710, 17353931]; PANK2 (IP) [PMID 17353931]; CYCS (IP) [PMID 16713569]; BCL2L1 (IP) [PMID 16189514, 17209561]; GSN (IP) [PMID 17254575]; BAX (IP) [PMID 9843949, 12767928, 16189514]; DCD (Y2H) [PMID 17145710, 17353931]; ACAT2 (Y2H) [PMID 17145710]